Source: MetaCyc pathway diagram

Processes:
1. O2 + putrescine + NADPH => N-hydroxyputrescine + H2O + NADP+
   catalysed by: AlcA; PubA
2. succinyl-CoA + N-hydroxyputrescine => coenzyme A + N-hydroxy-N-succinyl-putrescine
   catalysed by: AlcB; PubB
3. 2 N-hydroxy-N-succinyl-putrescine + ATP => pre-putrebactin + AMP + diphosphate + H+
   catalysed by: PubC
4. pre-putrebactin + ATP => putrebactin + diphosphate + H+ + AMP
   catalysed by: PubC

This is the pathway putrebactin biosynthesis

Identifier: PWY-6378
